EC 5.1.3.19: chondroitin-glucuronate 5-epimerase

Other names: dermatan-sulfate 5-epimerase; polyglucuronate 5-epimerase
Class: Isomerases (EC 5.-.-.-) > Racemases and epimerases (EC 5.1.-.-) > Acting on carbohydrates and derivatives (EC 5.1.3.-)
Reaction catalysed:
- chondroitin 4'-sulfate = dermatan 4'-sulfate
Rhea reactions: chondroitin 4'-sulfate = dermatan 4'-sulfate (RHEA:21084)
Comments:
- Not identical with EC 5.1.3.17.
Cofactors recorded on its proteins: Mn(2+) (3)
Pathways recorded on its proteins:
- Glycan metabolism; chondroitin sulfate biosynthesis (3)
- Glycan metabolism; heparan sulfate biosynthesis (3)

Swiss-Prot proteins (3 in 3 organisms):
- Bos taurus (Bovine): DSE (P0C2H4)
- Homo sapiens (Human): DSE (Q9UL01)
- Mus musculus (Mouse): Dse (Q8BLI4)
